Enzyme: maleylacetoacetate isomerase
EC 5.2.1.2
Class: Isomerases > cis-trans-Isomerases > cis-trans Isomerases (only sub-subclass identified to date)
Systematic name: 4-maleylacetoacetate cis-trans-isomerase
Also called: maleylacetoacetic isomerase; maleylacetone isomerase; maleylacetone cis-trans-isomerase

## Reaction
  4-maleylacetoacetate = 4-fumarylacetoacetate

## Reactions in KEGG
  Maleylpyruvate <=> 3-Fumarylpyruvate (R03868)
  4-Maleylacetoacetate <=> 4-Fumarylacetoacetate (R03181)

## Substrates
  4-maleylacetoacetate

## Products
  4-fumarylacetoacetate

## Pathways
  Tyrosine metabolism (map00350)
  Styrene degradation (map00643)
  Metabolic pathways (map01100)
  Microbial metabolism in diverse environments (map01120)

## Comment
  Also acts on maleylpyruvate.

## Orthologs
  maleylacetoacetate isomerase (maiA, GSTZ1, K01800): human GSTZ1; Arabidopsis GSTZ2, GSTZ1

## History
  EC 5.2.1.2 created 1961

## References
  EDWARDS SW and KNOX WE. Homogentisate metabolism:  the isomerization of maleylacetoacetate by an enzyme which requires glutathione. J Biol Chem 220:79-91 (1956) PMID:13319328
  LACK L. Enzymic cis-trans isomerization of maleylpyruvic acid. J Biol Chem 236:2835-40 (1961) PMID:14461395
  Seltzer S. Purification and properties of maleylacetone cis-trans isomerase from vibrio 01. J Biol Chem 248:215-22 (1973) PMID:4692831
